# The MARCH Ubiquitin Ligase (MARCH) Family (TC 8.A.159)

Transporter Classification Database family. Class 8: Accessory Factors Involved in Transport; subclass 8.A: Auxiliary transport proteins.

The MARCH Ubiquitin Ligase (MARCH) Family Membrane-associated RING-cysteine-histidine (CH) (MARCH) ubiquitin ligases belong to a RING finger domain E3 ligases family. Eleven members have been found in the MARCH family, which are MARCH 1 to 11. The members of the MARCH family are widely distributed and involve in a variety of cellular functions, including regulation of the immune system, transmembrane transport of proteins, protein stability, endoplasmic reticulum-related degradation, and endosome protein transport. Several studies have shown that MARCH affects viral replication through various mechanisms by regulating the activity of signaling molecules and their expression in the antiviral innate immune responses. The complex roles of MARCH ligases in the antiviral innate immune signaling pathway and its impact on viral replication in host immune defense systems have been reviewed (Zheng 2021).